Text mining of the figure suggests these Homo sapiens genes: TLR4, TRAF3, TBK1, IRF3, TLR3
Text mining of the figure suggests these Mus musculus genes: Tlr4, Traf3, Tbk1, Irf3, Tlr3

Caption: TLR–IFN signaling in anti-tumor responses. TLRs use a MyD88-independent pathway for IFN signaling. Upon TLR stimulation, membrane-localized TLRs (i.e., TLR4) activate TRIF through adaptor protein TRAM. TRIF activates TRAF3, which activates the TBK1–IKKε complex. The TBK–IKKε complex phosphorylates IRF3. Endosome-localized TLR3 activates TRIF directly. Following TRIF activation, TRAF3 is activated and shares downstream IFN signaling steps with membrane-localized TLRs. TLR–IFN signaling induces type I IFN production, apoptosis, and activation of immune cells. Created with Biorender.com.
Paper: Microbial-Derived Toll-like Receptor Agonism in Cancer Treatment and Progression. Eileena F. Giurini, et al. Cancers (Basel). 2022 Jun;14(12):2923. PMC9221178, F5
Pathway figure: Microbial-Derived Toll-like Receptor Agonism in Cancer Treatment and Progression
